Pathway figure: TNF in the liver: targeting a central player in inflammation
Paper: TNF in the liver: targeting a central player in inflammation. Gisa Tiegs, et al. Semin Immunopathol. 2022;44(4):445-459. PMC9256556, F1
Text mining of the figure suggests these Homo sapiens genes: BAX, TNF, RIPK1, TRADD, TRAF2, TRAF5, FADD, RIPK3, MLKL

Caption: TNFR1 signalling. Binding of TNF to TNFR1 results in the formation of complex I which consists of the membrane-bound adaptor molecules TNFR1-TRADD-RIPK1-TRAF2 or TRAF5 that associate with the E3 ubiquitin ligases cIAP1 and cIAP2, which add K63-linked polyubiquitin chains to RIPK1 and other components of the signalling complex. This results in recruitment of linear ubiquitin chain assembly complex (LUBAC), which adds M1-linked linear polyubiquitin chains to RIPK1. Subsequently, via activation of TAK1, the Jun/p38 signalling pathways as well as the IKK complex, consisting of IKKα, IKKβ, and the regulatory subunit NEMO, are activated. IKK phosphorylates the inhibitor of NFκB, IκB, which is then degraded following K48 polyubiquitination, giving rise to activated NFκB and its translocation into the nucleus. By binding to specific promoter regions of cytokine and chemokine genes, but also for genes of anti-apoptotic, cytoprotective proteins (see text for details), NFκB mediates either inflammation or cell survival. Upon recruitment of FADD to TRADD, the death-inducing signalling complex (complex II) is formed, which in turn recruits pro-caspase 8 to finally execute the proapoptotic downstream pathway of TNFR1. In hepatocytes, TNF-induced apoptosis requires the activation of the mitochondrial pathway that involves cleavage of BH3 interacting-domain death agonist (Bid) to truncated Bid (tBid), activation of Bax, formation of mitochondrial permeability transition pores, release of cytochrome c from the mitochondria, and finally activation of caspase 9 and caspase 3. Alternatively, in the presence of phosphorylated RIPK1, RIPK3 can be recruited into the complex which in turn phosphorylates MLKL to induce necroptosis. Necroptotic cell death is caspase-independent and represents a pro-inflammatory form of cell death
